RPT2 (SGD:S000002165)
Organism: Saccharomyces cerevisiae S288C
Type: Gene Ontology causal activity model

Annotated activities:
- RPT2 has ATP hydrolysis activity [direct assay: PMID 7721833]
- RPT2 acts in ubiquitin-dependent protein catabolic process [mutant phenotype: PMID 9724628]
- RPT2 acts in proteasome regulatory particle assembly [mutant phenotype: PMID 19412160]
- RPT2 acts in nonfunctional rRNA decay [mutant phenotype: PMID 22505030]
- RPT2 acts in peptide catabolic process [mutant phenotype: PMID 9724628]
- RPT2 acts in positive regulation of protein catabolic process [direct assay: PMID 15135049]
- RPT2 acts in protein-containing complex localization (input proteasome complex; ends in nucleus) [mutant phenotype: PMID 23102099]
- RPT2 has proteasome-activating activity [genetic interaction: PMID 11430818]
Other statements:
- RPT2 (located in nucleus) [direct assay: PMID 15210724]
- RPT2 (part of proteasome regulatory particle, base subcomplex) [direct assay: PMID 9741626]